Reaction: 5-hydroxyoligonucleotides (MNXM488347) + 3-phosphooligonucleotides (MNXM734592) = Double-Stranded-DNAs (MNXM732080) + H2O (WATER)
Not balanced or not checked.

The same reaction in each source database:
- ModelSEED: H2O + Double-Stranded-DNAs = 3-phosphooligonucleotides + 5-hydroxyoligonucleotides

Names: deoxyribonuclease II; 3.1.22.1-RXN.c; DNase II; acid DNase; acid deoxyribonuclease; deoxyribonucleate 3'-nucleotidohydrolase; pancreatic DNase II
EC numbers: 3.1.22.1 (deoxyribonuclease II)
Source identifiers: ModelSEED rxn17820
MetaNetX MNXR174259
